Saccharomyces cerevisiae S288C: enzymatic reactions outside pathways, EC 5.4

Source: YeastPathways

Reactions:
- a uridine38/39 in tRNA => a pseudouridine38/39 in tRNA (EC 5.4.99.45; RXN-12727)
   enzyme: tRNA pseudouridine38/39 synthase, encoded by DEG1 (YFL001W)
- a uridine31 in tRNA => a pseudouridine31 in tRNA (EC 5.4.99.42; RXN-12499)
   enzyme: tRNA pseudouridine31 synthase, encoded by PUS6 (YGR169C); evidence: experimental, PMID 11406626
- a uridine2819 in 21S rRNA => a 21S rRNA pseudouridine 2819 (EC 5.4.99.43; RXN-12498)
   enzyme: 21S rRNA pseudouridine2819 synthase, encoded by PUS5 (YLR165C); evidence: experimental, PMID 10756195
- mitochondrial tRNA uridine 27/28 => mitochondrial tRNA pseudouridine 27/28 (EC 5.4.99.44; RXN-12497)
   enzyme: mitochondrial tRNA pseudouridine27/28 synthase, encoded by PUS2 (YGL063W)
- a uridine32 in tRNA => a pseudouridine32 in tRNA (EC 5.4.99.28; RXN-11842)
   enzyme: tRNA pseudouridine32 synthase, encoded by PUS9 (YDL036C)
   enzyme: bifunctional DRAP deaminase/tRNA pseudouridine synthase, encoded by RIB2 (YOL066C)
- a uridine13 in tRNA => a pseudouridine13 in tRNA (EC 5.4.99.27; RXN-11841)
   enzyme: bifunctional DRAP deaminase/tRNA pseudouridine synthase, encoded by RIB2 (YOL066C)
   enzyme: tRNA pseudouridine13 synthase, encoded by PUS7 (YOR243C)
- a uridine65 in tRNA => a pseudouridine65 in tRNA (EC 5.4.99.26; RXN-11840)
   enzyme: tRNA pseudouridine65 synthase, encoded by PUS1 (YPL212C)
   enzyme: bifunctional DRAP deaminase/tRNA pseudouridine synthase, encoded by RIB2 (YOL066C)
- a uridine55 in tRNA => a pseudouridine55 in tRNA (EC 5.4.99.25; RXN-11839)
   enzyme: tRNA pseudouridine55 synthase, encoded by PUS4 (YNL292W)
   enzyme: bifunctional DRAP deaminase/tRNA pseudouridine synthase, encoded by RIB2 (YOL066C)
- a uridine38-40 in tRNA => a pseudouridine38-40 in tRNA (EC 5.4.99.12; TRNA-PSEUDOURIDINE-SYNTHASE-I-RXN)
   enzyme: bifunctional DRAP deaminase/tRNA pseudouridine synthase, encoded by RIB2 (YOL066C)
- α-D-ribose-1-phosphate => D-ribose 5-phosphate (EC 5.4.2.7; PPENTOMUT-RXN)
   enzyme: phosphoribomutase, encoded by PGM3 (YMR278W)
- a uridine in mRNA => a pseudouridine in mRNA (EC 5.4.99; RXN3O-9966)
   enzyme: mRNA pseudouridine synthase, encoded by PUS1 (YPL212C), PUS4 (YNL292W); evidence: experimental, PMID 25353621
   enzyme: mRNA pseudouridine synthase, encoded by PUS6 (YGR169C); evidence: experimental, PMID 33305314
- 2-deoxy-α-D-ribose 1-phosphate <=> 2-deoxy-D-ribose 5-phosphate (EC 5.4.2.7; D-PPENTOMUT-RXN)
   enzyme: phosphoribomutase, encoded by PGM3 (YMR278W)
- a uridine in 18S rRNA => a 18S rRNA pseudouridine (EC 5.4.99; RXN-22910)
   enzyme: rRNA pseudouridine synthase, gene not recorded; evidence: experimental, PMID 10523634
